# KCNA1 mutation
KEGG variant 3736v1, Homo sapiens
Type: Loss of function
Gene: KCNA1  potassium voltage-gated channel subfamily A member 1

## Variations
* mutations; OmimVar: 176260

## Networks
* IgSF CAM signaling (nt06546)

## Diseases
* Episodic ataxias (H00749)

## References
* Browne DL et al. Episodic ataxia/myokymia syndrome is associated with point mutations in the human potassium channel gene, KCNA1. Nat Genet 8:136-40 (1994) PMID:7842011
* Herson PS et al. A mouse model of episodic ataxia type-1. Nat Neurosci 6:378-83 (2003) doi:10.1038/nn1025
